A compound

## Properties
- Formula: C9H8O2
- Exact mass: 148.0524
- Mol weight: 148.16

## Reactions
- L-Phenylalanine <=> this compound + Ammonia (R00697, EC 4.3.1.24, 4.3.1.25)
- Benzoate + Acetate + NADH + H+ <=> this compound + 2 H2O + NAD+ (R01426)
- Phenylpropanoate + NAD+ <=> this compound + NADH + H+ (R02252, EC 1.3.1.31)
- this compound + [Reduced NADPH---hemoprotein reductase] + Oxygen <=> 4-Coumarate + [Oxidized NADPH---hemoprotein reductase] + H2O (R02253, EC 1.14.14.91)
- this compound + Oxygen + NADPH + H+ <=> trans-2-Hydroxycinnamate + NADP+ + H2O (R02254, EC 1.14.13.14)
- ATP + this compound + CoA <=> AMP + Diphosphate + Cinnamoyl-CoA (R02255, EC 6.2.1.12)
- UDP-glucose + this compound <=> UDP + trans-Cinnamoyl beta-D-glucoside (R02256, EC 2.4.1.177)
- this compound <=> Cocaine (R06745)
- this compound <=> trans-3-Hydroxycinnamate (R06781)
- this compound + Oxygen + NADH + H+ <=> cis-3-(3-Carboxyethenyl)-3,5-cyclohexadiene-1,2-diol + NAD+ (R06783, EC 1.14.12.19)
- (E)-Cinnamoyl-CoA + Phenyllactate <=> this compound + (R)-Phenyllactyl-CoA (R07796, EC 2.8.3.17)
- Piperideine + this compound <=> (-)-Sedamine (R08422)
- Piperideine + this compound + Benzoyl-CoA <=> Lobelanine + CoA (R08423)
- this compound <=> Styrene + CO2 (R11070, EC 4.1.1.102)
- Phenylpropanoate + Electron-transferring flavoprotein <=> this compound + Reduced electron-transferring flavoprotein (R12535, EC 1.3.8.15)

## Pathways
- Ubiquinone and other terpenoid-quinone biosynthesis (map00130)
- Phenylalanine metabolism (map00360)
- Phenylpropanoid biosynthesis (map00940)
- Biosynthesis of various alkaloids (map00996)
- Biosynthesis of various plant secondary metabolites (map00999)
- Biosynthesis of plant secondary metabolites (map01060)
- Biosynthesis of plant hormones (map01070)
- Metabolic pathways (map01100)
- Biosynthesis of secondary metabolites (map01110)
- Microbial metabolism in diverse environments (map01120)
- Degradation of aromatic compounds (map01220)

## Modules
- Monolignol biosynthesis, phenylalanine/tyrosine => monolignol (M00039)
- Flavanone biosynthesis, phenylalanine => naringenin (M00137)
- Trans-cinnamate degradation, trans-cinnamate => acetyl-CoA (M00545)

## Classification
- Phytochemical compounds > Phenylpropanoids > Monolignols > Others

This compound is trans-Cinnamate.
KEGG compound C00423
Also called: trans-Cinnamic acid; (E)-Cinnamate; (2E)-3-Phenylprop-2-enoate

## Cross-references
- CAS: 140-10-3
- PubChem: 3713
- ChEBI: 15669 35697
- KNApSAcK: C00000170 C00029961
- PDB-CCD: TCA[PDBj]
- J-GLOBAL: J2.024I
